CCM in Mtb
Mycobacterium tuberculosis carbon and nitrogen metabolic fluxes. Ye Xu, et al. Biosci Rep. 2022 Feb 25;42(2):BSR20211215. PMC8824439, F1

The network shows metabolic intermediates; reactions for glycolysis, gluconeogenesis, anaplerosis (ANA), the tricarboxylic acid cycle (TCA), methyl citrate cycle (MCC), methylmalonyl pathway, pentose phosphate pathway (PPP) and glyoxylate shunt; various carbon substrates including glucose, glycerol, cholesterol, and fatty acids; red circles as carbon atom numbers participating in CCM. Metabolites shown are MALOAA (malate + oxaloacetate), SUC (succinate), SUCSEM (succinate semialdehyde), ACCOA, PYR (pyruvate), ICIT (isocitrate), GLX (glyoxylate), OXG (α-ketoglutarate), SUCCOA (succinyl-CoA), FUM (fumarate), G6P (glucose-6-phosphate), F6P (fructose-6-phosphate), FBP (fructose 1,6-bisphosphate), GAP (glyceraldehyde-3-phosphate), PGA (phosphoglyceric acid), PEP (phosphoenolpyruvate), PYR (pyruvate), P5P (pentose-5-phosphate), E4P (erythrose-4-phosphate), and S7P (sedoheptulose-7-phosphate), METCIT (methyl citrate), METICIT (methyl isocitrate), MMCOA (methylmalonyl-CoA), ISOBUTCOA (isobutyl-CoA), OXBT (oxobutanoate). Figure was created with Biorender.com

Candidate Homo sapiens genes, from OCR of the figure and alias matching: MCC, MAL, CIT
